Reaction: 1D-myo-inositol 1,3,4-trisphosphate 4-phosphohydrolase
KEGG reaction R10950

[Equation]
1D-myo-Inositol 1,3,4-trisphosphate + H2O <=> D-myo-Inositol 1,3-bisphosphate + Orthophosphate

[Compounds]
* H2O (C00001, H2O)
* Orthophosphate (C00009, H3PO4)
* 1D-myo-Inositol 1,3,4-trisphosphate (C01243, C6H15O15P3)
* D-myo-Inositol 1,3-bisphosphate (C04062, C6H14O12P2)

[Substrate-product pairs]
* 1D-myo-Inositol 1,3,4-trisphosphate / D-myo-Inositol 1,3-bisphosphate (RC00078)

[Enzymes]
* phosphatidylinositol-3,4-bisphosphate 4-phosphatase (EC 3.1.3.66)

[Orthologs]
* inositol polyphosphate-4-phosphatase (INPP4, K01109): human INPP4A, INPP4B
